Snrpn (MGI:MGI:98347)
Organism: Mus musculus
Type: Gene Ontology causal activity model

Other statements:
- Snrpn (located in nucleus) [PMID 10318933]